A KEGG ortholog group

Functional classification
KEGG Orthology (KO) > Brite Hierarchies > Protein families: signaling and cellular processes > Cilium and associated proteins
KEGG Orthology (KO) > Brite Hierarchies > Protein families: signaling and cellular processes > Cytoskeleton proteins
Cilium and associated proteins > Motile cilia and associated proteins > Tektins
Cytoskeleton proteins > Eukaryotic cytoskeleton proteins > Microtubules > Tubulin-binding proteins > Others

The ortholog described above: tektin-1
KEGG ortholog K18628
Symbol: TEKT1

Genes in model organisms
Homo sapiens (human): TEKT1
Mus musculus (house mouse): Tekt1
Drosophila melanogaster (fruit fly): Tektin-C
Rattus norvegicus (rat): Tekt1
Danio rerio (zebrafish): tekt1

References
Xu M et al. Cloning and characterization of a novel human TEKTIN1 gene. Int J Biochem Cell Biol 33:1172-82 (2001) PMID:11606253
